icosapentaenoate biosynthesis I (lower eukaryotes)

10 reactions in ModelSEED biochemistry, ordered through shared intermediates.

1. RXN-8347.c (rxn24839): O2 + Linolenate + Donor-H2 <=> 2 H2O + Stearidonic acid + Acceptor
2. eicosatetraenoate delta5 desaturase (rxn24842): O2 + eicosatetraenoate + Donor-H2 <=> 2 H2O + Eicosapentaenoic acid + Acceptor. EC 1.14.19.-
3. unnamed reaction (rxn44239): H+ + RH + Stearidonoyl-CoA <=> CoA + CPD-17278
4. alpha-linolenate delta6-desaturase (rxn45396): O2 + 2 H+ + Alpha-linolenoyl-groups + 2 FERROCYTOCHROME-B5 <=> 2 H2O + 2 FERRICYTOCHROME-B5 + CPD-17278. EC 1.14.19.47
5. unnamed reaction (rxn47720): H+ + Malonyl-CoA + Stearidonoyl-CoA <=> CoA + CO2 + (8Z,11Z,14Z,17Z)-3-oxoicosa-8,11,14,17-tetraenoyl-CoA
6. unnamed reaction (rxn46098): H+ + NADH-P-OR-NOP + (8Z,11Z,14Z,17Z)-3-oxoicosa-8,11,14,17-tetraenoyl-CoA <=> NAD-P-OR-NOP + (3R,8Z,11Z,14Z,17Z)-3-hydroxyicosa-8,11,14,17-tetraenoyl-CoA
7. unnamed reaction (rxn47260): (3R,8Z,11Z,14Z,17Z)-3-hydroxyicosa-8,11,14,17-tetraenoyl-CoA <=> H2O + (2E,8Z,11Z,14Z,17Z)-icosa-2,8,11,14,17-pentaenoyl-CoA. dG'0 0.6 +/- 0.4 kcal/mol (eQuilibrator)
8. unnamed reaction (rxn42282): Donor-H2 + (2E,8Z,11Z,14Z,17Z)-icosa-2,8,11,14,17-pentaenoyl-CoA <=> (8Z,11Z,14Z,17Z)-Icosatetraenoyl-CoA + Acceptor
9. unnamed reaction (rxn45584): H+ + RH + (8Z,11Z,14Z,17Z)-Icosatetraenoyl-CoA <=> CoA + CPD-17281
10. unnamed reaction (rxn46327): O2 + 2 H+ + 2 FERROCYTOCHROME-B5 + CPD-17281 <=> 2 H2O + 2 FERRICYTOCHROME-B5 + CPD-17282

Classes: Icosapentaenoate Biosynthesis; Polyunsaturated Fatty Acid Biosynthesis; Unsaturated Fatty Acid Biosynthesis; Fatty Acid Biosynthesis; Fatty Acid and Lipid Biosynthesis